# RAG2
Type: protein
Organism: Homo sapiens
Identifier: P55895
Protein name: V(D)J recombination-activating protein 2

Curated causal relations that act on it:
1. AminoAcids (stimulus) up-regulates RAG2 (indirect).
  Evidence (PMID 22790199; Homo sapiens): Rag gtpases, together with a multi-protein complex called ragulator, mediate amino acid-mediated mtor recruitment to the lysosome surface where mtor becomes activated.